Regulon: Cobalamin regulon
Species: Clostridium leptum DSM 753
Database: RegPrecise 3
Biological process: Cobalamin biosynthesis
Effector: Adenosylcobalamin
Regulator family: RF00174
Regulog: Cobalamin - Clostridiaceae
Regulator type: RNA regulatory element
Size: 6 genes in 1 operons
Method: comparative genomics reconstruction; positions are relative to the first gene's start codon

Regulated operons:
Operon CLOLEP_00712-CLOLEP_00713-cbrV-cbrU-cbrT-btuR
  Element: TCGGTCAATAGTCTT... at -293 (score 99.6)
  CLOLEP_00712: hypothetical protein
  CLOLEP_00713: hypothetical protein
  cbrV (CLOLEP_00714): Transmembrane component CbrV of energizing module of predicted cobalamin ECF transporter
  cbrU (CLOLEP_00715): Duplicated ATPase component CbrU of energizing module of predicted cobalamin ECF transporter
  cbrT (CLOLEP_00716): Substrate-specific component CbrT of predicted cobalamin ECF transporter
  btuR (CLOLEP_00717): Cob(I)alamin adenosyltransferase (EC 2.5.1.17)
